GDP-L-colitose biosynthesis

Organisms with evidence: Escherichia coli str. K-12 substr. MG1655, Pseudomonas aeruginosa, Streptomyces sp. FR-008, Vibrio cholerae O1, Arabidopsis thaliana, Aggregatibacter actinomycetemcomitans, Aneurinibacillus thermoaerophilus, Yersinia pseudotuberculosis
Source: MetaCyc

Identifier: PWY-5740
Pathway class: GDP-sugar Biosynthesis
Part of: superpathway of GDP-mannose-derived O-antigen building blocks biosynthesis
Linked pathways: GDP-α-D-mannose -> GDP-mannose biosynthesis
Expected taxonomic range: Pseudomonadota

Reaction steps:
1. GDP-α-D-mannose => GDP-4-dehydro-α-D-rhamnose + H2O (EC 4.2.1.47; GDPMANDEHYDRA-RXN)
   enzyme: GDP-mannose 4,6-dehydratase [Escherichia coli], encoded by gmd (b2053); cofactors: NADP+; activated by Mg2+, Ca2+; inhibited by GDP-L-fucose (competitive), p-chloromercuriphenylsulfonate, GDP-α-D-glucose; located in cytosol
   enzyme: GDP-D-mannose dehydratase, gene not recorded; cofactors: NADP+
   enzyme: GDP-D-mannose 4,6-dehydratase [Pseudomonas aeruginosa], encoded by gmd (PA5453); cofactors: NAD(P)H
   enzyme: GDP-mannose 4,6-dehydratase [Streptomyces sp. FR-008], encoded by fscMIII (Q6W5P5)
   enzyme: GDP-D-mannose 4,6-dehydratase [Vibrio cholerae], encoded by rfbD (VC_0243)
   enzyme: GDP-mannose 4,6-dehydratase [Arabidopsis thaliana], encoded by MUR1 (At3g51160); cofactors: NADPH
   enzyme: GDP-α-D-mannose 4,6-dehydratase [Aggregatibacter actinomycetemcomitans], encoded by gmd (Q9JRN5)
   enzyme: GDP-mannose 4,6-dehydratase [Aneurinibacillus thermoaerophilus], encoded by gmd
2. GDP-4-dehydro-α-D-rhamnose + L-glutamate => 2-GDP-[(2S,3S,6R)-5-amino-6-methyl-3,6-dihydro-2H-pyran-3-ol] + 2-oxoglutarate + H2O + H+ (RXN-8954)
   enzyme: GDP-4-dehydro-6-deoxy-α-D-mannose 3-dehydratase, gene not recorded (protein GDP-4-keto-6-deoxy-D-mannose-3-dehydrase subunit); cofactors: pyridoxamine 5'-phosphate
   enzyme: GDP-4-dehydro-6-deoxy-alpha-D-mannose 3-dehydratase [Yersinia pseudotuberculosis], encoded by colD
3. H+ + 2-GDP-[(2S,3S,6R)-5-amino-6-methyl-3,6-dihydro-2H-pyran-3-ol] => 2-GDP-[(2S,3S,6R)-5-imino-6-methyloxan-3-ol] (RXN-15217; spontaneous)
4. 2-GDP-[(2S,3S,6R)-5-imino-6-methyloxan-3-ol] + H2O => GDP-4-dehydro-3,6-dideoxy-α-D-mannose + ammonium (RXN-15218; spontaneous)
5. GDP-4-dehydro-3,6-dideoxy-α-D-mannose + NAD(P)H + H+ => GDP-β-colitose + NAD(P)+ (EC 1.1.1.356; RXN-8955)
   enzyme: GDP-L-colitose synthase, gene not recorded (protein GDP-L-collitose synthase subunit)
   enzyme: GDP-L-colitose synthase [Yersinia pseudotuberculosis], encoded by colC

Genes (6): gmd, fscMIII, rfbD, MUR1, colD, colC
